Candidate Homo sapiens genes, from OCR of the figure and alias matching: SLC5A12, ABCC4, ABCG2, SLC22A12, SLC22A13, SLC17A1, SLC17A3, SLC22A6, SLC22A8, SLC13A3

Caption: Transport pathways for urate in proximal tubule cells. (A) Urate reabsorption. Sodium-dependent anion transport by SMCT1 and SMCT2 increases intracellular concentrations of monovalent anions that exchange with luminal urate (URAT1/OAT10). OAT4 appears to exchange urate with divalent anions. GLUT9 is the exit pathway for urate at the basolateral membrane. (A) Urate secretion. Urate enters the cell at the basolateral membrane by exchange with α-ketoglutarate, mediated by OAT1 and OAT3. At the apical membrane, urate is secreted by MRP4, ABCG2, NPT1, and/or NPT4. Figure is copyright Annual Reviews and is reproduced from Mandal and Mount.
Paper: Hyperuricemia, Acute and Chronic Kidney Disease, Hypertension, and Cardiovascular Disease: Report of a Scientific Workshop Organized by the National Kidney Foundation. Richard J. Johnson, et al. Am J Kidney Dis. ;71(6):851-865. PMC7286363, F1
Pathway figure: Transport pathways for urate in proximal tubule cells
